MNXR150523: glycerol-3-phosphate 1-O-acyltransferase

Reaction: sn-glycerol 3-phosphate (MNXM66) + an acyl-[acyl-carrier protein] (MNXM729093) = a 1-acyl-sn-glycero-3-phosphate (MNXM728506) + a soluble [acyl-carrier protein] (MNXM740695)
Not balanced or not checked.
Compounds:
- sn-glycerol 3-phosphate (MNXM66; chebi:57597), C3H7O6P, charge -2, SMILES O=P([O-])([O-])OC[C@H](O)CO
- an acyl-[acyl-carrier protein] (MNXM729093; metacycM:ACYL-ACP), C15H24N3O9PS*3, charge -1, SMILES [*]N[C@@H](COP(=O)([O-])OCC(C)(C)[C@@H](O)C(=O)NCCC(=O)NCCSC([*])=O)C([*])=O
- a 1-acyl-sn-glycero-3-phosphate (MNXM728506; chebi:57970), C4H6O7P*, charge -2, SMILES [*]C(=O)OC[C@@H](O)COP(=O)([O-])[O-]
- a soluble [acyl-carrier protein] (MNXM740695; metacycM:ACP), C14H25N3O8PS*2, charge -1, SMILES [*]N[C@@H](COP(=O)([O-])OCC(C)(C)[C@@H](O)C(=O)NCCC(=O)NCCS)C([*])=O
EC numbers: 2.3.1.15 (glycerol-3-phosphate 1-O-acyltransferase)

The same reaction in each source database:
- MetaCyc RXN-10462: an acyl-[acyl-carrier protein] + sn-glycerol 3-phosphate => a 2-lysophosphatidate + a soluble [acyl-carrier protein]
